MNXR171295: hexose oxidase

Reaction: D-maltose (MNXM1106000) + O2 (MNXM735438) = H2O2 (MNXM732620) + D-maltobiono-1,5-lactone (MNXM746938)
Mass and charge balanced.
Compounds:
- D-maltose (MNXM1106000; chebi:17306), C12H22O11, charge 0, SMILES OC[C@H]1O[C@H](O[C@H]2[C@H](O)[C@@H](O)C(O)O[C@@H]2CO)[C@H](O)[C@@H](O)[C@@H]1O
- O2 (MNXM735438; chebi:15379), O2, charge 0, SMILES O=O
- H2O2 (MNXM732620; chebi:16240), H2O2, charge 0, SMILES [H]OO[H]
- D-maltobiono-1,5-lactone (MNXM746938; chebi:143029), C12H20O11, charge 0, SMILES O=C1O[C@H](CO)[C@@H](O[C@H]2O[C@H](CO)[C@@H](O)[C@H](O)[C@H]2O)[C@H](O)[C@H]1O
EC numbers: 1.1.3.5 (hexose oxidase)

The same reaction in each source database:
- Rhea 59344: D-maltose + O2 = D-maltobiono-1,5-lactone + H2O2
